A compound

Properties:
  Formula: C20H8Br4O5
  Exact mass: 643.7105
  Mol weight: 647.89

Name of this compound: Eosin
KEGG compound C19416
Also called: D & C Red no. 21

Cross-references:
  CAS: 15086-94-9
  PubChem: 124490088
  ChEBI: 39078
